YdiP regulon
Escherichia coli K-12 MG1655, RegulonDB 14.5

Encoded by: ydiP
Also called: YdiP
Active forms: YdiP
Regulator type: transcription factor
Targets: 2 genes (2 activated, 0 repressed, 0 both)
Site symmetry: inverted-repeat

Regulated transcription units and genes:
- cspE: cspE, transcription antiterminator and regulator of RNA stability CspE
    activator; weak evidence (chip-pcr evidence used in manual assertion; chip-seq evidence used in manual assertion; quantitative reverse transcription polymerase chain reaction evidence). PMID 35835781
- cspA: cspA, cold shock protein CspA
    activator; weak evidence (chip-pcr evidence used in manual assertion; chip-seq evidence used in manual assertion; quantitative reverse transcription polymerase chain reaction evidence). PMID 35835781
